ABCG2 (ATP-binding cassette, sub-family G (WHITE), member 2)
Signalling relations curated in SPIKE. Organism: Homo sapiens.

- Upstream: MIR328 inhibits (-) ABCG2. Luciferase activity assay [Pan 2009, PMID 19270061]
- Upstream: HIF1A/ARNT regulates (effect not stated) ABCG2 by transcription regulation [Krishnamurthy 2004, PMID 15044468]
- Upstream: MIR520H inhibits (-) ABCG2. activity assay [Liao 2008, PMID 18189265]
- Interacts with: UBC (IP) [PMID 19909340]; ABCG2 (IP) [PMID 16870176]; ABCG2 (IP) [PMID 16870176]